Relations of Homo sapiens XAGE2 in Comparative Toxicogenomics Database, through Pathway Commons
Gene-to-gene relations here were derived automatically, often by joining two papers through a shared chemical. They need not mean that one gene acts on the other.

XAGE2 has its expression controlled by NOG [PMID 27188386].
XAGE2 is affected by Resveratrol [PMID 23557933]; butanal [PMID 26079696]; cobalt dichloride [PMID 20105288]; cyclosporin A [PMID 27989131]; disodium selenite [PMID 18175754]; dorsomorphin [PMID 27188386]; fonofos [PMID 22847954]; hydroquinone O-beta-D-glucopyranoside [PMID 17103032]; mercury dibromide [PMID 26272509, 27188386]; parathion [PMID 22847954]; permethrin [PMID 37047231]; phenylmercury acetate [PMID 26272509]; sulforaphane [PMID 31838189]; terbufos [PMID 22847954]; valproic acid [PMID 26272509, 27188386, 29154799].